# CGB Family
Type: protein family
Organism: Homo sapiens
Identifier: SIGNOR-PF108
Members: CGB3, CGB7

Targets:
1. CGB Family (protein family) up-regulates LHCGR by binding. PMID 10446903